Organism: Homo sapiens
Category: Drug Action

Compounds and other labels in the diagram:
Cangrelor

Pathway: Cangrelor Drug Metabolism Action Pathway (PW145715)